MNXR102287: Cytochrome p450 P450 3A7

Reaction: 6beta,17beta-dihydroxyandrost-4-en-3-one (MNXM1107925) + NADP(+) (MNXM5) + H2O (WATER) = testosterone (MNXM1363892) + H(+) (MNXM1) + O2 (MNXM735438) + NADPH (MNXM738702)
Mass and charge balanced.
Compounds:
- 6beta,17beta-dihydroxyandrost-4-en-3-one (MNXM1107925; chebi:34477), C19H28O3, charge 0, SMILES C[C@]12CC[C@H]3[C@@H](C[C@@H](O)C4=CC(=O)CC[C@@]43C)[C@@H]1CC[C@@H]2O
- NADP(+) (MNXM5; chebi:58349), C21H25N7O17P3, charge -3, SMILES NC(=O)C1=CC=C[N+]([C@@H]2O[C@H](COP(=O)([O-])OP(=O)([O-])OC[C@H]3O[C@@H](N4C=NC5=C4N=CN=C5N)[C@H](OP(=O)([O-])[O-])[C@@H]3O)[C@@H](O)[C@H]2O)=C1
- H2O (WATER; mnx:WATER), H2O, charge 0, SMILES [H]O[H]
- testosterone (MNXM1363892; chebi:17347), C19H28O2, charge 0, SMILES C[C@]12CC[C@H]3[C@@H](CCC4=CC(=O)CC[C@@]43C)[C@@H]1CC[C@@H]2O
- H(+) (MNXM1; mnx:PROTON), H, charge 1, SMILES [H+]
- O2 (MNXM735438; chebi:15379), O2, charge 0, SMILES O=O
- NADPH (MNXM738702; chebi:57783), C21H26N7O17P3, charge -4, SMILES NC(=O)C1=CN([C@@H]2O[C@H](COP(=O)([O-])OP(=O)([O-])OC[C@H]3O[C@@H](N4C=NC5=C4N=CN=C5N)[C@H](OP(=O)([O-])[O-])[C@@H]3O)[C@@H](O)[C@H]2O)C=CC1
EC numbers: 1.14.14.1 (unspecific monooxygenase); 1.14.14.25 (cholesterol 24-hydroxylase); 1.14.14.55 (quinine 3-monooxygenase); 1.14.14.57 (taurochenodeoxycholate 6alpha-hydroxylase)

The same reaction in each source database:
- BiGG P4503A7r (Cytochrome p450 P450 3A7): H2O H2O + Nicotinamide adenine dinucleotide phosphate + 6 beta hydroxy testosterone = H+ + Nicotinamide adenine dinucleotide phosphate - reduced + O2 O2 + Tststerone c
- SABIO-RK 7146: H+ + NADPH + O2 + Testosterone = H2O + NADP+ + 6beta-Hydroxytestosterone
- VMH P4503A7r: O2 + h + Nicotinamide adenine dinucleotide phosphate - reduced + testosterone => 6 beta hydroxy testosterone + Water + Nicotinamide adenine dinucleotide phosphate
